Measured equilibrium constants and enthalpies of enzyme-catalysed reactions
2-methyleneglutarate(aq) = methylitaconate(aq)
  Kung H.-F.; Stadtman T.C.; J. Biol. Chem.; 246 3378 (1971). Method: spectrophotometry. Buffer: potassium phosphate.
  - K' 0.23, T 307.15 K, pH 7.9, rating B

Thermodynamics of the reactions of 2-methyleneglutarate mutase (EC 5.4.99.4), NIST TECRDB.